# Talampicillin hydrochloride
KEGG compound C13978

Properties
* Formula: C24H23N3O6S. HCl
* Exact mass: 517.1074
* Mol weight: 517.98

Comment
* Same as: D02201

Cross-references
* CAS: 39878-70-1
* PubChem: 854219
* ChEBI: 34993 9391
* NIKKAJI: J244.503D
